Reactions and enzymes of one metabolic pathway
1. dTDP-3-dimethylamino-3,4,6-trideoxy-alpha-D-glucopyranose + 10-deoxymethynolide = dTDP + 10-deoxymethymycin
   enzyme: 10-deoxymethynolide desosaminyltransferase (EC 2.4.1.277)
   note: glycosyl transferase,DesVII; natural substrates
   ids: KEGG R06460; MetaCyc RXN-12807; BRENDA BR49892
2. 10-deoxymethymycin + 2 reduced ferredoxin [iron-sulfur] cluster + 2 H+ + O2 = methymycin + 2 oxidized ferredoxin [iron-sulfur] cluster + H2O
   enzyme: pikromycin synthase (EC 1.14.15.33)
   note: CYP107L1; natural substrates, generic, protein
   ids: KEGG R06463; MetaCyc RXN-15100; BRENDA BR50920
3. 10-deoxymethymycin + 2 reduced ferredoxin [iron-sulfur] cluster + 2 H+ + O2 = neomethymycin + 2 oxidized ferredoxin [iron-sulfur] cluster + H2O
   enzyme: pikromycin synthase (EC 1.14.15.33)
   note: CYP107L1; natural substrates, generic, protein
   ids: KEGG R06462; MetaCyc RXN-15101; BRENDA BR50921
4. neomethymycin + dioxygen + reduced ferredoxin [iron-sulfur] cluster + H+ = novamethymycin + oxidized ferredoxin [iron-sulfur] cluster + H2O
   enzyme: pikromycin synthase (EC 1.14.15.33)
   note: natural substrates, generic, protein
   ids: MetaCyc RXN-15108
5. methymycin + dioxygen + reduced ferredoxin [iron-sulfur] cluster + H+ = novamethymycin + oxidized ferredoxin [iron-sulfur] cluster + H2O
   enzyme: pikromycin synthase (EC 1.14.15.33)
   note: natural substrates, generic, protein
   ids: MetaCyc RXN-15109
6. malonyl-CoA + 5 (2S)-methylmalonyl-CoA + 5 NADPH + 5 H+ = 10-deoxymethynolide + 6 CoA + 6 CO2 + 5 NADP+ + 2 H2O
   enzyme: 10-deoxymethynolide synthase (EC 2.3.1.239)
   note: type I polyketide synthase,PikA1-3; natural substrates
   ids: KEGG R06458; MetaCyc RXN-15103; BRENDA BR51189
Gene names in square brackets are Swiss-Prot proteins with that EC number.

Pathway: methymycin, neomethymycin and novamethymycin biosynthesis (MetaCyc pathway; reactions matched in BKMS-react)